Organism: Homo sapiens
EC: 3.6.4.13
Specific function: Involved in the alternative regulation of pre-mRNA splicing; its RNA helicase activity is necessary for increasing tau exon 10 inclusion and occurs in a RBM4-dependent manner. Binds to the tau pre-mRNA in the stem-loop region downstream of exon 10. The rate of ATP hydrolysis is highly stimulated by single-stranded RNA. Involved in transcriptional regulation; the function is independent of the RNA helicase activity. Transcriptional coactivator for estrogen receptor ESR1 and androgen receptor AR. Increases ESR1 AF-1 domain-mediated transactivation and ESR1 AF-1 and AF-2 domains transcriptional synergistic activity. Synergizes with DDX17 and SRA1 RNA to activate MYOD1 transcriptional activity and involved in skeletal muscle differentiation. Transcriptional coactivator for p53/TP53 and involved in p53/TP53 transcriptional response to DNA damage and p53/TP53-dependent apoptosis. Transcriptional coactivator for RUNX2 and involved in regulation of osteoblast differentiation. Acts as transcriptional repressor in a promoter-specicic manner; the function probbaly involves association with histone deacetylases, such as HDAC1.
Domains: P68HR (PF08061)

Associated metabolites
Adenosine triphosphate; Water; ADP; Phosphate

Pathways
Proteoglycans in cancer (map05205); Spliceosome (map03040); Transcriptional misregulation in cancer (map05202)

Gene Ontology
Biological process: mRNA splicing, via spliceosome; negative regulation of transcription from RNA polymerase II promoter; positive regulation of transcription from RNA polymerase II promoter; positive regulation of intracellular estrogen receptor signaling pathway; regulation of skeletal muscle cell differentiation; regulation of viral genome replication; regulation of androgen receptor signaling pathway; regulation of alternative mRNA splicing, via spliceosome; positive regulation of DNA damage response, signal transduction by p53 class mediator; transcription, DNA-dependent; in utero embryonic development; intrinsic apoptotic signaling pathway by p53 class mediator; cell growth; regulation of osteoblast differentiation
Cellular component: nucleolus; catalytic step 2 spliceosome
Molecular function: androgen receptor binding; pre-mRNA binding; ATP-dependent RNA helicase activity; RNA helicase activity; transcription coactivator activity; estrogen receptor binding; ATP binding

Protein: Probable ATP-dependent RNA helicase DDX5 (gene DDX5, UniProt P17844, HMDBP11690, locus 17q21); also called DEAD box protein 5, RNA helicase p68